Target: NME5
Organism: Homo sapiens
Identifier: P56597
Protein name: Nucleoside diphosphate kinase 5

Regulation collected from pathway and interaction resources:
Binding partners, no direction known: DYDC1 [HPRD, HuRI, IntAct, SPIKE; PMID 16189514, 25416956, 31515488, 32296183, 17145710]; DYDC2 [HINT, HPRD, IntAct, SPIKE; PMID 33961781, 16189514, 19447967, 31515488, 17145710]

Intercellular roles and location: ecm, extracellular, intracellular, transmembrane